(Gal)3 (GlcNAc)6 (LFuc)1 (Man)3 (Neu5Ac)3 (Asn)1
KEGG glycan G10957

Properties
- Mass: 3211.9 (Asn)
- Composition: (Gal)3 (GlcNAc)6 (LFuc)1 (Man)3 (Neu5Ac)3 (Asn)1

Cross-references
- CCSD
- GlyTouCan: G78956IC
- JCGGDB: JCGG-STR001344
